MNXR206354: reaction in the MetaNetX namespace

Reaction: PMF [side 1] + Phenylalanyl-Tyrosinyl-Glutamine [side 1] = PMF [side 2] + Phenylalanyl-Tyrosinyl-Glutamine [side 2]
Mass and charge balanced. Transport between compartments.

The same reaction in each source database:
- VMH PHETYRGLNt: h [extracellular] + Phenylalanyl-Tyrosinyl-Glutamine [extracellular] => h [cytosol] + Phenylalanyl-Tyrosinyl-Glutamine [cytosol]
